Curated chemical-gene interactions, Comparative Toxicogenomics Database
Organism: Rattus norvegicus

Interactions in context:
- [AKR1B8 protein co-treated with NADP] affects the oxidation of the compound (PMID 18845131)

Compound: 1-nonanol (MeSH C014713)
